MNXR172715: L-iditol 2-dehydrogenase

Reaction: NADH + Unknown = 1,6-Dideoxysorbitol + NAD(+)
Not balanced or not checked.
EC numbers: 1.1.1.14 (L-iditol 2-dehydrogenase)

The same reaction in each source database:
- SABIO-RK 14908: NAD+ + 1,6-Dideoxysorbitol = Unknown + NADH + H+
